Transcription factor: IRX2 (iroquois homeobox 2)
Species: Homo sapiens
Database: CollecTRI
Content: signed transcription factor to target gene interactions collected from curated and text-mined resources

Repressed targets (2):
- CCL5 (C-C motif chemokine ligand 5): GOA, SIGNOR; PMID 26560478
- CXCL10 (C-X-C motif chemokine ligand 10): GOA, SIGNOR; PMID 26560478
